BRD8: innate immunity interactions
Curated in InnateDB. Organism: Homo sapiens.

BRD8 physically interacts with DMAP1 (physical interaction). tandem affinity purification, epithelial cell, cervical cancer cell line, PMID 14966270
BRD8 physically interacts with KAT5 (physical interaction). tandem affinity purification, epithelial cell, cervical cancer cell line, PMID 14966270